EC 3.5.1.51: 4-acetamidobutyryl-CoA deacetylase

Other names: aminobutyryl-CoA thiolesterase
Class: Hydrolases (EC 3.-.-.-) > Acting on carbon-nitrogen bonds, other than peptide bonds (EC 3.5.-.-) > In linear amides (EC 3.5.1.-)
Reaction catalysed:
- 4-acetamidobutanoyl-CoA + H2O = 4-aminobutanoyl-CoA + acetate
Rhea reactions: 4-acetamidobutanoyl-CoA + H2O = 4-aminobutanoyl-CoA + acetate (RHEA:22928)
Comments:
- The enzyme also hydrolyzes 4-aminobutanoyl-CoA to aminobutanoate and coenzyme A.
